Organisms with evidence: Homo sapiens
Source: MetaCyc
The source copy stores no step order; order and directions below are inferred from shared metabolites.

Reaction steps:
1. UDP-α-D-xylose + a [protein]-L-serine => a 3-O-(β-D-xylosyl)-L-seryl-[protein] + UDP + H+ (EC 2.4.2.26)
   enzyme: protein xylosyltransferase [Homo sapiens], encoded by XYLT1 (Q86Y38); inhibited by heparin (noncompetitive); located in endoplasmic reticulum membrane
   enzyme: protein xylosyltransferase [Homo sapiens], encoded by XYLT2 (UNQ3058/PRO9878)
2. UDP-α-D-galactose + a 3-O-(β-D-xylosyl)-L-seryl-[protein] => a 3-O-[β-D-galactosyl-(1→4)-β-D-xylosyl]-L-seryl-[protein] + H+ + UDP (EC 2.4.1.133)
   enzyme: UDP-galactose:β-xylose β-1,4-galactosyltransferase [Homo sapiens], encoded by B4GALT7 (UNQ748/PRO1478); cofactors: Mn2+; located in Golgi membrane
3. UDP-α-D-galactose + a 3-O-[β-D-galactosyl-(1→4)-β-D-xylosyl]-L-seryl-[protein] => a 3-O-[β-D-galactosyl-(1→3)-β-D-galactosyl-(1→4)-β-D-xylosyl]-L-seryl-[protein] + UDP + H+ (EC 2.4.1.134)
   enzyme: galactosylxylosylprotein 3-β-galactosyltransferase [Homo sapiens], encoded by B3GALT6 (Q96L58); cofactors: Mn2+; located in Golgi membrane
4. UDP-α-D-glucuronate + a 3-O-[β-D-galactosyl-(1→3)-β-D-galactosyl-(1→4)-β-D-xylosyl]-L-seryl-[protein] => UDP + a 3-O-[β-D-GlcA-(1→3)-β-D-Gal-(1→3)-β-D-Gal-(1→4)-β-D-Xyl]-L-seryl-[protein] + H+ (EC 2.4.1.135)
   enzyme: galactosylgalactosylxylosylprotein 3-β-glucuronosyltransferase [Homo sapiens], encoded by B3GAT1 (Q9P2W7), B3GAT2 (Q9NPZ5), B3GAT3 (O94766)
5. UDP-N-acetyl-α-D-galactosamine + a 3-O-[β-D-GlcA-(1→3)-β-D-Gal-(1→3)-β-D-Gal-(1→4)-β-D-Xyl]-L-seryl-[protein] => a 3-O-[β-D-GalNAc-(1→4)-β-D-GlcA-(1→3)-β-D-Gal-(1→3)-β-D-Gal-(1→4)-β-D-Xyl]-L-seryl-[protein] + H+ + UDP (EC 2.4.1.174)
   enzyme: glucuronylgalactosylproteoglycan 4-β-N-acetylgalactosaminyltransferase [Homo sapiens], encoded by CSGALNACT1 (UNQ656/PRO1287), CSGALNACT2 (PRO0082); located in Golgi membrane
6. UDP-α-D-glucuronate + a 3-O-[β-D-GalNAc-(1→4)-β-D-GlcA-(1→3)-β-D-Gal-(1→3)-β-D-Gal-(1→4)-β-D-Xyl]-L-seryl-[protein] => a 3-O-[β-D-GlcA-(1→3)-β-D-GalNAc-(1→4)-β-D-GlcA-(1→3)-β-D-Gal-(1→3)-β-D-Gal-(1→4)-β-D-Xyl]-L-seryl-[protein] + UDP + H+ (EC 2.4.1.226)
   enzyme: N-acetylgalactosaminyl-proteoglycan 3-β-glucuronosyltransferase [Homo sapiens], encoded by CHSY3 (Q70JA7), CHSY1 (UNQ756/PRO1487); cofactors: Mn2+; located in Golgi membrane
   enzyme: chondroitin sulfate 3-β-glucuronosyltransferase [Homo sapiens], encoded by CHPF2 (UNQ299/PRO339); located in Golgi membrane
   enzyme: N-acetylgalactosaminyl-proteoglycan 3-β-glucuronosyltransferase [Homo sapiens], encoded by CHPF (UNQ651/PRO1281); located in Golgi membrane
7. UDP-N-acetyl-α-D-galactosamine + a 3-O-[β-D-GlcA-(1→3)-β-D-GalNAc-(1→4)-β-D-GlcA-(1→3)-β-D-Gal-(1→3)-β-D-Gal-(1→4)-β-D-Xyl]-L-seryl-[protein] => a 3-O-[β-D-GalNAc-(1→4)-β-D-GlcA-(1→3)-β-D-GalNAc-(1→4)-β-D-GlcA-(1→3)-β-D-Gal-(1→3)-β-D-Gal-(1→4)-β-D-Xyl]-L-seryl-[protein] + H+ + UDP (EC 2.4.1.175)
   enzyme: glucuronosyl-N-acetylgalactosaminyl-proteoglycan 4-β-N-acetylgalactosaminyltransferase [Homo sapiens], encoded by CHSY1 (UNQ756/PRO1487), CHSY3 (Q70JA7); cofactors: Mn2+; located in Golgi membrane
   enzyme: glucuronylgalactosylproteoglycan 4-β-N-acetylgalactosaminyltransferase [Homo sapiens], encoded by CSGALNACT1 (UNQ656/PRO1287), CSGALNACT2 (PRO0082); located in Golgi membrane
   enzyme: glucuronosyl-N-acetylgalactosaminyl-proteoglycan 4-β-N-acetylgalactosaminyltransferase [Homo sapiens], encoded by CHPF (UNQ651/PRO1281); located in Golgi membrane
8. chondroitin-[core protein] + 3'-phosphoadenylyl-sulfate => a [chondroitin-sulfate] containing 4-O-sulfo-N-acetylgalactosamine + adenosine 3',5'-bisphosphate + H+ (EC 2.8.2.5)
   enzyme: [chondroitin]-N-acetylgalactosamine 4-O-sulfotransferase [Homo sapiens], encoded by CHST13 (Q8NET6), CHST12 (UNQ500/PRO1017); located in Golgi membrane
   enzyme: [chondroitin]-N-acetylgalactosamine 4-O-sulfotransferase [Homo sapiens], encoded by CHST11 (Q9NPF2)
9. a [chondroitin-sulfate] containing 4-O-sulfo-N-acetylgalactosamine + 3'-phosphoadenylyl-sulfate => a [chondroitin-sulfate] containing 4,6-di-O-sulfo-N-acetyl-D-galactosamine + adenosine 3',5'-bisphosphate + H+ (EC 2.8.2.33)
   enzyme: [chondroitin]-N-acetylgalactosamine 4-sulfate 6-O-sulfotransferase [Homo sapiens], encoded by CHST15 (Q7LFX5)
10. 3'-phosphoadenylyl-sulfate + chondroitin-[core protein] => adenosine 3',5'-bisphosphate + a [chondroitin-sulfate] containing 6-O-sulfo-N-acetylgalactosamine + H+ (EC 2.8.2.17)
   enzyme: [chondroitin]-N-acetylgalactosamine 6-O-sulfotransferase [Homo sapiens], encoded by CHST7 (Q9NS84)
   enzyme: [chondroitin]-N-acetylgalactosamine 6-O-sulfotransferase [Homo sapiens], encoded by CHST3 (Q7LGC8); located in Golgi membrane
   enzyme: chondroitin 6-sulfotransferase [Homo sapiens], encoded by CHST1 (O43916); located in membrane
11. chondroitin-[core protein] + 3'-phosphoadenylyl-sulfate => a [chondroitin-sulfate] containing 2-O-sulfo-β-D-glucuronate + adenosine 3',5'-bisphosphate + H+ (EC 2.8.2.-)
   enzyme: [chondroitin sulfate]-D-glucuronyl 2-Osulfotransferase [Homo sapiens], encoded by UST (Q9Y2C2)

Genes (21): XYLT1, XYLT2, B4GALT7, B3GALT6, B3GAT1, B3GAT2, B3GAT3, CSGALNACT1, CSGALNACT2, CHSY3, CHSY1, CHPF2, CHPF, CHST13, CHST11, CHST12, CHST15, CHST7, CHST3, CHST1, UST

This is the pathway superpathway of chondroitin sulfate biosynthesis

Identifier: PWY-6569
Pathway class: Glycosaminoglycan Biosynthesis
Sub-pathways: glycosaminoglycan-protein linkage region biosynthesis; chondroitin biosynthesis; chondroitin sulfate biosynthesis
Expected taxonomic range: Metazoa
References: PMID 10956661, 9714738, 11489926, 12145278, 10781601, 5484472, 17253960, 18316376, 12080076, 10781596, 11514575, 12716890, 10187838, 15047699, 11572857, 9151776, 12512856, 12213784, 9883891, 11788602, 12433924, 12907687, 10722746

Summary:
General Background

Chondroitin sulfate is a sulfated glycosaminoglycan composed of alternating units of sulfated N-acetyl-β-D-galactosamine and β-D-glucuronate residues. The N-acetyl-β-D-galactosamine residues are substituted to varying degrees with sulfate linked to 4- and/or 6-hydroxyl positions, forming N-acetyl-β-D-galactosamine 4-sulfate, N-acetyl-D-galactosamine 6-O-sulfate or N-acetyl-D-galactosamine 4,6-bissulfate, and to a lesser extent the uronic acid residues may be substituted with sulfate at the 2-hydroxyl position forming 2-O-sulfo-β-D-glucuronate. The uronic acid residues may also be substituted with sulfate at the 3-hydroxyl positions, although this substitution is quite rare.

The following names have been used to define different sulfation states:

Chondroitin sulfate A contains β-D-glucuronate and N-acetyl-β-D-galactosamine 4-sulfate

Chondroitin sulfate C contains β-D-glucuronate and N-acetyl-D-galactosamine 6-O-sulfate

Chondroitin sulfate D contains 2-O-sulfo-β-D-glucuronate and N-acetyl-D-galactosamine 6-O-sulfate

Chondroitin sulfate E contains β-D-glucuronate and N-acetyl-D-galactosamine 4,6-bissulfate

The term "chondroitin sulfate B" has been used in the past to refer to dermatan sulfate, but is not used any more.

The chondroitin chains vary in size up to a hundred or more disaccharide repeating units. They are usually found attached to assorted core proteins as part of a proteoglycan complex. Chondroitin sulfate is a major component of connective tissue matrix (such as skin and cartilage), but is also found on cell surface and basement membranes and in intracellular granules of certain cells. Functions in matrix locations are mainly structural, while functions in membranes are mainly as receptors.

About This Pathway

Chondroitin sulfate chains are synthesized in situ on the protein chain. They are attached to the core protein via a specific tetrasaccharide known as the "glycoaminoglycan-protein linkage region", which is formed by sequential stepwise additions of the sugar residues to specific core proteins. The synthesis of the linkage region is described in glycoaminoglycan-protein linkage region biosynthesis.

The linkage region may be extended into mutiple kinds of glycosaminoglycans. However, the addition of an N-acetyl-β-D-galactosamine residue prevents the formation of heparin or heparan sulfate and commits the molecule to become chondroitin or dermatan. This reaction is catalyzed by the enzyme chondroitin sulfate N-acetylgalactosaminyltransferase. Humans have two isoforms of this enzyme, encoded by the CSGALNACT1 and CSGALNACT2 genes [PMID 11788602, 12716890, 12433924].

Once the linkage region has been formed and committed, the polymerzation of the chondroitin/dermatan chain proceeds by the alternate addition of β-D-glucuronate and N-acetyl-α-D-galactosamine from activated precursors to the non-reducing end of the elongating chain. The addition of both residues is catalyzed by the bifunctional chondroitin sulfate synthases. Humans possess three isoforms of this bifunctional enzyme (CHSY1, CHPF and CHSY3), plus an additional enzyme that can catalyze only the addition of β-D-glucuronate (CHPF2) [PMID 11514575, 12907687, 12145278]. It has been suggested that chondroitin polymerization is achieved by multiple combinations of the different enzymes and that each combination may play a unique role in the biosynthesis of chondroitin or dermatan sulfate [PMID 17253960, 18316376].

Further control over the exact nature of the chondroitin sulfate is determined by the modifications performed during the later part of the pathway. These modifications include the sulfation of the β-D-glucuronate and N-acetyl-β-D-galactosamine residues at different positions by a number of sulfotransferases with strict specificities. The modifications are performed by several types and isoforms of enzymes, and the exact combination depends on the environment and type of the cell that produces the molecule.

The sulfation of N-acetyl-β-D-galactosamine at the 4-hydroxyl position is catalyzed by three enzymes encoded by the CHST11, CHST12 and CHST13 genes [PMID 10722746, 10781601, 12080076]. The sulfation of N-acetyl-β-D-galactosamine at the 6-hydroxyl position is catalyzed by enzymes encoded by the CHST3 and CHST7 genes [PMID 9883891, 9714738, 10781596, 10956661]. Another enzyme, encoded by CHST15, catalyzes the sulfation at the C6 position of residues already sulfated at the C4 position [PMID 11572857].

The C2 position of β-D-glucuronate residues is also often sulfated in a reaction catalyzed by uronyl 2-sulfotransferase, encoded by the UST gene [PMID 10187838].

The very first reaction in this pathway, the addition of a xylose molecule to a serine residue of the core protein, is performed at the endoplasmic reticulum. The rest of the pathway occurs at the Golgi apparatus.
